Pathway figure: Caspase-1 activation by inflammasomes leads to pro-inflammatory cytokine production: Inflammasomes can be triggered by various stimuli
Paper: Revisiting caspases in sepsis. M Aziz, et al. Cell Death Dis. 2014 Nov;5(11):e1526. PMC4260746, Figure 4
Automatic matches of the figure's words to Homo sapiens gene names (unchecked): TIRAP, MYD88, NLRP3, NLRP1, NLRC4, HMGB1, IL1B

Caption: Caspase-1 activation by inflammasomes leads to pro-inflammatory cytokine production: Inflammasomes can be triggered by various stimuli. Pathogen-associated molecular patterns (PAMPs) or damage-associated molecular patterns (DAMPs) through their pattern recognition receptors (PRRs) activate NLRP3 inflammasome and induce IL-1β and IL-18 secretion in the presence of ATP. In addition, external ATP, which is considered as a danger signal, causes the opening of the P2X7 receptor, leading to the release of intracellular potassium and accumulation of increased amount of Ca++. Both pattern recognition receptors (PRRs)/TLRs- and P2X7-mediated pathways work jointly to activate inflammasome complex. Besides PAMPs, the NLRP3 inflammasome can also be activated by molecules contained in the lysosomes, including crystalline and particulate substances, with the concurrent signaling driven by ATP-P2X7 axis. In presence of ATP, the crystals of uric acid and reactive oxygen species (ROS) are known to activate NLRP3 inflammasome formation, which leads to the recruitment and activation of caspase-1. IL-1β and IL-18 secretion is regulated in a two-step manner. Their transcription is induced by Toll-like receptors, which detect extracellular microbe-associated molecular patterns. After transcription, pro-IL-1β and pro-IL-18 are held in reserve in the cytosol unlike other cytokines and chemokines, which are secreted after production. Inflammasomes regulate a proteolytic processing step that is required for IL-1β and IL-18 to be secreted. Mature form of high mobility group box-1 (HMGB-1) is also processed and secreted through the inflammasome-mediated pathway. In addition, there are several other commonly known NLRP inflammasomes, such as NLRP1 and NLRC4, which can activate caspase-1. It has been shown that K+ efflux appears to be essential for NLRP1 activation. On the other hand, the NLRC4 inflammasome becomes activated by cytosolic flagellin. The adaptor protein apoptosis-associated speck-like protein containing a caspase-recruitment domain (CARD) (ASC) is required in inflammasome complexes to bridge the interaction between upstream PRRs and inflammatory caspases through its amino-terminal pyrin domain (PYD) and carboxy-terminal CARD, respectively. However, the involvement of ASC in NLRP1 and NLRC 4 inflammasome formation is less easily understood
